Organism: Homo sapiens
Location: Cell membrane; Multi-pass membrane protein
General function: Involved in G-protein coupled receptor protein signaling pathway
Specific function: Receptor for chemokines SCYC1 and SCYC2. Subsequently transduces a signal by increasing the intracellular calcium ions level
Domains: 7tm_1 (PF00001)

## Associated metabolites
Calcium

## Gene Ontology
Component: membrane part; intrinsic to membrane; integral to membrane; cell part
Function: peptide receptor activity; peptide receptor activity, g-protein coupled; g-protein chemoattractant receptor activity; chemokine receptor activity; molecular transducer activity; receptor activity; signal transducer activity
Process: g-protein coupled receptor protein signaling pathway; cell surface receptor linked signaling pathway; signaling pathway; signaling

## References
PMID 15489334, PMID 7832990, PMID 9632725

Protein: Chemokine XC receptor 1 (gene XCR1, UniProt P46094, HMDBP08102, locus 3p21.3-p21.1|3p21.3); also called G-protein coupled receptor 5, Lymphotactin receptor, XC chemokine receptor 1